NBL1 (neuroblastoma, suppression of tumorigenicity 1)
Signalling relations curated in SPIKE. Organism: Homo sapiens.

Interacts with: UBQLN1 (IP) [PMID 16713569]; BAG6 (IP) [PMID 16713569]